Reaction: NAD+ + L-Lactate <-> Pyruvate + NADH + H+ (SABIO-RK) (part 3 of 5)

Lactobacillus confusus: With NAD(+) or NADP(+) as acceptor (EC 1.1.1), P14295. Source: Modified substrate specificity of L-hydroxyisocaproate dehydrogenase derived from structure-based protein engineering (PMID 9153075).
  NADH + H+ + Pyruvate => L-Lactate + NAD+; rate law Michaelis-Menten; pH 7, 30 °C; kcat/Km(Pyruvate) 2.57e+04 M^-1 s^-1, kcat 90 s^-1, concentration(NADH) 0.00024 M, concentration(Pyruvate) 2e-06 to 0.02 M
  NADH + H+ + Pyruvate => L-Lactate + NAD+
  Pyruvate + NADH + H+ => NAD+ + L-Lactate
  H+ + NADH + Pyruvate => L-Lactate + NAD+
  NADH + H+ + Pyruvate => NAD+ + L-Lactate
  H+ + NADH + Pyruvate => NAD+ + L-Lactate
  Pyruvate + H+ + NADH => NAD+ + L-Lactate
Lactobacillus curvatus: L-lactate dehydrogenase (EC 1.1.1.27). Source: Comparative studies of lactic acid dehydrogenases in lactic acid bacteria. I. Purification and kinetics of the allosteric L-lactic acid dehydrogenase from Lactobacillus casei ssp. casei and Lactobacillus curvatus (PMID 14601).
  NAD+ + L-Lactate => Pyruvate + NADH + H+; tissue stationary phase culture; activated by FDP, Mn2+; pH 7; concentration(FDP) 0.003 M, Km(L-Lactate) 0.28 M, concentration(Mn2+) 0.006 M, Vmax 0.003667 mol s^-1 g^-1
  H+ + Pyruvate + NADH => L-Lactate + NAD+; tissue stationary phase culture; activated by Mn2+, FDP; rate law Michaelis-Menten; pH 7; concentration(unknown compound) 0.00015 ± 5e-05 mg/ml, concentration(Mn2+) 0.01 M, concentration(NADH) 0.00065 M, Vmax 0.01667 mol s^-1 g^-1, Km(Pyruvate) 0.0024 M, concentration(Pyruvate) 0 to 0.03 M, concentration(FDP) 0.003 M
  NADH + H+ + Pyruvate => NAD+ + L-Lactate; tissue stationary phase culture; activated by Mn2+, FDP; rate law Michaelis-Menten; pH 6.2; concentration(Pyruvate) 0 to 0.03 M, concentration(Mn2+) 0.01 M, concentration(NADH) 0.00065 M, Vmax 0.02333 mol s^-1 g^-1, concentration(unknown compound) 0.00015 ± 5e-05 mg/ml, Km(Pyruvate) 0.0011 M, concentration(FDP) 0.003 M
  H+ + Pyruvate + NADH => L-Lactate + NAD+; tissue stationary phase culture; activated by Mn2+, FDP; rate law Michaelis-Menten; pH 5.5; Km(Pyruvate) 0.00083 M, Vmax 0.03333 mol s^-1 g^-1, concentration(Pyruvate) 0 to 0.03 M, concentration(Mn2+) 0.01 M, concentration(unknown compound) 0.00015 ± 5e-05 mg/ml, concentration(FDP) 0.003 M, concentration(NADH) 0.00065 M
  Pyruvate + H+ + NADH => L-Lactate + NAD+; tissue stationary phase culture; activated by FDP, Mn2+; rate law Michaelis-Menten; pH 5.5; Km(Pyruvate) 0.001 M, concentration(unknown compound) 0.00015 ± 5e-05 mg/ml, concentration(Pyruvate) 0 to 0.03 M, Vmax 0.03 mol s^-1 g^-1, concentration(Mn2+) 0 M, concentration(FDP) 0.003 M, concentration(NADH) 0.00065 M
  NADH + H+ + Pyruvate => NAD+ + L-Lactate; tissue stationary phase culture; activated by Mn2+, FDP; rate law Michaelis-Menten; pH 5.5; concentration(unknown compound) 0.00015 ± 5e-05 mg/ml, concentration(Pyruvate) 2e-05 to 0.03 M, concentration(NADH) 0.00065 M, concentration(Mn2+) 0 M, Km(Pyruvate) 0.066 M, concentration(FDP) 0 M, Vmax 0.0175 mol s^-1 g^-1
  NADH + H+ + Pyruvate => NAD+ + L-Lactate; tissue stationary phase culture; activated by Mn2+, FDP; rate law Hill Cooperativity; pH 4.8; concentration(Pyruvate) 0 to 0.03 M, concentration(FDP) 0 M, concentration(NADH) 0.00065 M, Vmax 0.03 mol s^-1 g^-1, concentration(unknown compound) 0.00015 ± 5e-05 mg/ml, Hill coefficient(Pyruvate) 0.94, S_half(Pyruvate) 0.014 M, concentration(Mn2+) 0 M
  H+ + NADH + Pyruvate => NAD+ + L-Lactate; tissue stationary phase culture; activated by FDP, Mn2+; rate law Michaelis-Menten; pH 4.8; concentration(Mn2+) 0 to 0.01 M, concentration(FDP) 0.003 M, Km(Pyruvate) 0.00066 M, concentration(NADH) 0.00065 M, concentration(Pyruvate) 0 to 0.03 M, concentration(unknown compound) 0.00015 ± 5e-05 mg/ml, Vmax 0.03333 mol s^-1 g^-1
  NADH + H+ + Pyruvate => L-Lactate + NAD+; tissue stationary phase culture; activated by FDP, Mn2+; rate law Michaelis-Menten; pH 4.8; concentration(FDP) 0 M, concentration(Mn2+) 0.01 M, Km(Pyruvate) 0.0007 M, concentration(unknown compound) 0.00015 ± 5e-05 mg/ml, Vmax 0.03333 mol s^-1 g^-1, concentration(NADH) 0.00065 M, concentration(Pyruvate) 0 to 0.03 M
  H+ + NADH + Pyruvate => NAD+ + L-Lactate; tissue stationary phase culture; activated by FDP, Mn2+; rate law Hill Cooperativity; pH 6.2; S_half(Pyruvate) 0.0025 M, concentration(FDP) 0.003 M, Hill coefficient(Pyruvate) 1.7, concentration(NADH) 0.00065 M, Vmax 0.02 mol s^-1 g^-1, concentration(Mn2+) 0 M, concentration(Pyruvate) 0 to 0.03 M, concentration(unknown compound) 0.00015 ± 5e-05 mg/ml
  NADH + H+ + Pyruvate => L-Lactate + NAD+; tissue stationary phase culture; activated by Mn2+, FDP; rate law Hill Cooperativity; pH 6.2; concentration(unknown compound) 0.00015 ± 5e-05 mg/ml, concentration(NADH) 0.00065 M, concentration(Mn2+) 0.01 M, concentration(FDP) 0 M, concentration(Pyruvate) 0 to 0.03 M, S_half(Pyruvate) 0.007 M, Hill coefficient(Pyruvate) 2.6, Vmax 0.02167 mol s^-1 g^-1
  Pyruvate + H+ + NADH => NAD+ + L-Lactate; tissue stationary phase culture; activated by FDP, Mn2+; rate law Michaelis-Menten; pH 7; concentration(NADH) 0.00065 M, concentration(unknown compound) 0.00015 ± 5e-05 mg/ml, concentration(FDP) 0 to 0.003 M, Km(FDP) 1.2e-05 M, concentration(Pyruvate) 0.017 M, Vmax 0.01667 mol s^-1 g^-1, concentration(Mn2+) 0.01 M
  NADH + Pyruvate + H+ => NAD+ + L-Lactate; tissue stationary phase culture; activated by Mn2+, FDP; rate law Michaelis-Menten; pH 6.2; concentration(unknown compound) 0.00015 ± 5e-05 mg/ml, concentration(Pyruvate) 0.017 M, Km(FDP) 3e-05 M, Vmax 0.02333 mol s^-1 g^-1, concentration(NADH) 0.00065 M, concentration(Mn2+) 0.0001 M, concentration(FDP) 0 to 0.003 M
  Pyruvate + H+ + NADH => L-Lactate + NAD+; tissue stationary phase culture; activated by Mn2+, FDP; rate law Michaelis-Menten; pH 4.8; concentration(Pyruvate) 0.017 M, concentration(NADH) 0.00065 M, Vmax 0.03167 mol s^-1 g^-1, concentration(Mn2+) 0 M, concentration(unknown compound) 0.00015 ± 5e-05 mg/ml, concentration(FDP) 0 to 0.003 M, Km(FDP) 8e-07 M
  NADH + Pyruvate + H+ => L-Lactate + NAD+; tissue stationary phase culture; activated by FDP, Mn2+; rate law Michaelis-Menten; pH 4.8; concentration(FDP) 0 M, concentration(unknown compound) 0.00015 ± 5e-05 mg/ml, Km(Mn2+) 0.0006 M, Vmax 0.03167 mol s^-1 g^-1, concentration(Mn2+) 0 to 0.01 M, concentration(NADH) 0.00065 M, concentration(Pyruvate) 0.017 M
  NADH + H+ + Pyruvate => L-Lactate + NAD+; tissue stationary phase culture; activated by Mn2+, FDP; rate law Michaelis-Menten; pH 6.2; Km(Mn2+) 0.00076 M, concentration(Mn2+) 0 to 0.01 M, concentration(unknown compound) 0.00015 ± 5e-05 mg/ml, concentration(NADH) 0.00065 M, concentration(FDP) 1e-05 M, concentration(Pyruvate) 0.017 M, Vmax 0.0225 mol s^-1 g^-1
  NADH + H+ + Pyruvate => NAD+ + L-Lactate; tissue stationary phase culture; activated by FDP, Mn2+; rate law Michaelis-Menten; pH 7; Vmax 0.01667 mol s^-1 g^-1, Km(Mn2+) 3e-05 M, concentration(NADH) 0.00065 M, concentration(FDP) 0.003 M, concentration(Mn2+) 0 to 0.01 M, concentration(unknown compound) 0.00015 ± 5e-05 mg/ml, concentration(Pyruvate) 0.017 M
  H+ + Pyruvate + NADH => NAD+ + L-Lactate; tissue stationary phase culture; activated by Mn2+, FDP; concentration(NADH) 0.00065 M, concentration(Mn2+) 0 to 0.01 M, Vmax 0.02167 mol s^-1 g^-1, S_half(Mn2+) 0.014 M, concentration(Pyruvate) 0.017 M, concentration(FDP) 0 M, concentration(Enzyme) 0.00015 ± 5e-05 mg/ml
  NADH + Pyruvate + H+ => L-Lactate + NAD+; tissue stationary phase culture; activated by Mn2+, FDP; concentration(Mn2+) 0 to 0.01 M, concentration(Pyruvate) 0.017 M, concentration(FDP) 1e-06 M, concentration(NADH) 0.00065 M, concentration(Enzyme) 0.00015 ± 5e-05 mg/ml, Vmax 0.02167 mol s^-1 g^-1, S_half(Mn2+) 0.0025 M
  NADH + H+ + Pyruvate => L-Lactate + NAD+; tissue stationary phase culture; activated by Mn2+, FDP; concentration(Mn2+) 0 M, S_half(FDP) 9e-05 M, concentration(FDP) 0 to 0.003 M, Vmax 0.02083 mol s^-1 g^-1, concentration(Pyruvate) 0.017 M, concentration(Enzyme) 0.00015 ± 5e-05 mg/ml, concentration(NADH) 0.00065 M
  NADH + H+ + Pyruvate => L-Lactate + NAD+; tissue stationary phase culture; activated by FDP, Mn2+; Vmax 0.02083 mol s^-1 g^-1, concentration(Enzyme) 0.00015 ± 5e-05 mg/ml, S_half(FDP) 6.5e-05 M, concentration(Mn2+) 0 M, concentration(Pyruvate) 0.034 M, concentration(FDP) 0 to 0.003 M, concentration(NADH) 0.00065 M
  Pyruvate + H+ + NADH => NAD+ + L-Lactate; tissue stationary phase culture; activated by FDP, Mn2+; rate law Michaelis-Menten; pH 4.8; Vmax 0.03333 mol s^-1 g^-1, concentration(NADH) 0 to 0.00065 M, concentration(FDP) 0.003 M, concentration(unknown compound) 0.00015 ± 5e-05 mg/ml, concentration(Mn2+) 0.01 M, Km(NADH) 0.045 M, concentration(Pyruvate) 0.017 M
Lactobacillus helveticus: L-lactate dehydrogenase (EC 1.1.1.27), ldh (O32765). Source: Molecular genetic characterization of the L-lactate dehydrogenase gene (ldhL) of Lactobacillus helveticus and biochemical characterization of the enzyme (PMID 9212432).
  Pyruvate + H+ + NADH => L-Lactate + NAD+; recombinant; pH 5, 25 °C; kcat 643 s^-1, concentration(Pyruvate) 5e-05 to 0.005 M, concentration(NADH) 0.0002 M, kcat/Km(Pyruvate) 2593 M^-1 s^-1, specific enz. activity 0.005172 mol s^-1 g^-1, Km(Pyruvate) 0.00025 M
Lactobacillus pentosus: L-lactate dehydrogenase (EC 1.1.1.27), ldh (P56511). Source: D- and L-lactic acid dehydrogenases in Lactobacillus plantarum (PMID 13815938).
  NADH + Pyruvate + H+ => L-Lactate + NAD+; inhibited by Oxamate; concentration(Oxamate) 0.00075 M, IC50(Oxamate) 0.008 M
  L-Lactate + NAD+ => H+ + Pyruvate + NADH; inhibited by Oxamate; concentration(Oxamate) 0 to 0.001 M, IC50(Oxamate) 0.0005 M
Lactobacillus plantarum: L-lactate dehydrogenase (EC 1.1.1.27).
  L-Lactate + NAD+ => Pyruvate + H+ + NADH; pH 8.2, 30 °C; Km(NAD+) 0.00909 M
  NAD+ + L-Lactate => Pyruvate + NADH + H+; pH 8.2, 30 °C; Km(NAD+) 0.0008 M
  L-Lactate + NAD+ => Pyruvate + NADH + H+; rate law Michaelis-Menten; pH 8.2, 30 °C; concentration(NAD+) 4.27 M, Km(L-Lactate) 0.0263 M, concentration(L-Lactate) 0 to 0.1 M, concentration(unknown compound) 3.3 mg/ml, Vmax 7.667e-07 M s^-1
  L-Lactate + NAD+ => H+ + Pyruvate + NADH; rate law Michaelis-Menten; pH 8.2, 30 °C; concentration(unknown compound) 4 mg/ml, concentration(L-Lactate) 0 to 0.1 M, Vmax 4.167e-06 M s^-1, Km(L-Lactate) 0.0145 M, concentration(NAD+) 4.27 M
Lactobacillus plantarum: L-lactate dehydrogenase (EC 1.1.1.27), ldh1 (P56512).
  NADH + H+ + Pyruvate => NAD+ + L-Lactate; cofactor Mg2+
  Pyruvate + NADH + H+ => NAD+ + L-Lactate; cofactor Mg2+
  NAD+ + L-Lactate => H+ + NADH + Pyruvate; cofactor Mg2+
Lactococcus lactis: L-lactate dehydrogenase (EC 1.1.1.27). Source: IS981-mediated adaptive evolution recovers lactate production by ldhB transcription activation in a lactate dehydrogenase-deficient strain of Lactococcus lactis (PMID 12867459).
  H+ + NADH + Pyruvate => L-Lactate + NAD+; activated by Fructose 1,6-bisphosphate; rate law Michaelis-Menten; Vmax 8.333e-05 mol s^-1 g^-1, Km(Fructose 1,6-bisphosphate) 7.2e-05 M, concentration(Fructose 1,6-bisphosphate) 0 to 0.001 M
  NADH + Pyruvate + H+ => NAD+ + L-Lactate; rate law Michaelis-Menten; Km(Pyruvate) 0.004 M, Vmax 8.333e-05 mol s^-1 g^-1
  Pyruvate + NADH + H+ => NAD+ + L-Lactate; rate law Hill Cooperativity; Km(NADH) 0.0002 M, concentration(NADH) 0 to 0.0012 M, Hill coefficient(NADH) 4, Vmax 8.333e-05 mol s^-1 g^-1
Lactococcus lactis: L-lactate dehydrogenase (EC 1.1.1.27), ldh (A2RKA4). Source: The lactate dehydrogenases encoded by the ldh and ldhB genes in Lactococcus lactis exhibit distinct regulation and catalytic properties - comparative modeling to probe the molecular basis (PMID 17944947).
  Pyruvate + H+ + NADH => NAD+ + L-Lactate; activated by Fructose 1,6-bisphosphate; rate law Michaelis-Menten; pH 6, 30 °C; concentration(NADH) 3e-05 to 0.0017 M, Km(NADH) 5.4e-05 ± 3e-06 M, concentration(Pyruvate) 0.01 M, concentration(Fructose 1,6-bisphosphate) 0.003 M
  H+ + NADH + Pyruvate => NAD+ + L-Lactate; activated by Fructose 1,6-bisphosphate; rate law Michaelis-Menten; pH 7, 30 °C; concentration(Pyruvate) 0.01 M, concentration(NADH) 3e-05 to 0.0017 M, concentration(Fructose 1,6-bisphosphate) 0.003 M, Km(NADH) 5.8e-05 ± 6e-06 M
  Pyruvate + NADH + H+ => L-Lactate + NAD+; activated by Fructose 1,6-bisphosphate; rate law Michaelis-Menten; pH 6, 30 °C; concentration(NADH) 0.001 M, Km(Pyruvate) 0.0015 ± 0.0002 M, concentration(Pyruvate) 0 to 0.02 M, concentration(Fructose 1,6-bisphosphate) 0.003 M
  Pyruvate + H+ + NADH => L-Lactate + NAD+; activated by Fructose 1,6-bisphosphate; rate law Michaelis-Menten; pH 7, 30 °C; Km(Pyruvate) 0.0017 ± 0.0002 M, concentration(Fructose 1,6-bisphosphate) 0.003 M, concentration(NADH) 0.001 M, concentration(Pyruvate) 0 to 0.02 M
  NADH + Pyruvate + H+ => L-Lactate + NAD+; activated by Fructose 1,6-bisphosphate; rate law Michaelis-Menten; pH 6, 30 °C; Km(Fructose 1,6-bisphosphate) 3e-07 ± 6e-08 M, concentration(NADH) 0.001 M, concentration(Pyruvate) 0.01 M, concentration(Fructose 1,6-bisphosphate) 0 to 0.01 M
  H+ + Pyruvate + NADH => L-Lactate + NAD+; activated by Fructose 1,6-bisphosphate; rate law Michaelis-Menten; pH 7, 30 °C; concentration(Fructose 1,6-bisphosphate) 0 to 0.01 M, concentration(NADH) 0.001 M, concentration(Pyruvate) 0.01 M, Km(Fructose 1,6-bisphosphate) 5e-07 ± 5e-08 M
Lactococcus lactis: L-lactate dehydrogenase (EC 1.1.1.27), ldh (D8KFT1). Source: IS981-mediated adaptive evolution recovers lactate production by ldhB transcription activation in a lactate dehydrogenase-deficient strain of Lactococcus lactis (PMID 12867459).
  H+ + NADH + Pyruvate => NAD+ + L-Lactate; activated by Fructose 1,6-bisphosphate; rate law Michaelis-Menten; Km(Fructose 1,6-bisphosphate) 2e-06 M, concentration(Fructose 1,6-bisphosphate) 0 to 0.001 M, Vmax 0.0002667 mol s^-1 g^-1
  NADH + Pyruvate + H+ => NAD+ + L-Lactate; rate law Michaelis-Menten; Vmax 0.0002667 mol s^-1 g^-1, Km(Pyruvate) 0.001 M
  H+ + NADH + Pyruvate => NAD+ + L-Lactate; rate law Michaelis-Menten; Vmax 0.0002667 mol s^-1 g^-1, Km(NADH) 6e-05 M, concentration(NADH) 0 to 0.0012 M
Lactococcus lactis: L-lactate dehydrogenase (EC 1.1.1.27), ldh (P0CI34). Source: The lactate dehydrogenases encoded by the ldh and ldhB genes in Lactococcus lactis exhibit distinct regulation and catalytic properties - comparative modeling to probe the molecular basis (PMID 17944947).
  Pyruvate + H+ + NADH => NAD+ + L-Lactate; activated by Fructose 1,6-bisphosphate; concentration(Fructose 1,6-bisphosphate) 0.003 M, concentration(NADH) 3e-05 to 0.0017 M, S_half(NADH) 7.7e-05 ± 2e-06 M, concentration(Pyruvate) 0.01 M
  H+ + Pyruvate + NADH => L-Lactate + NAD+; activated by Fructose 1,6-bisphosphate; concentration(NADH) 3e-05 to 0.0017 M, S_half(NADH) 0.000364 ± 8e-06 M, concentration(Pyruvate) 0.01 M, concentration(Fructose 1,6-bisphosphate) 0.003 M
  NADH + Pyruvate + H+ => L-Lactate + NAD+; activated by Fructose 1,6-bisphosphate; rate law Michaelis-Menten; pH 6, 30 °C; concentration(NADH) 0.001 M, concentration(Pyruvate) 0 to 0.02 M, concentration(Fructose 1,6-bisphosphate) 0.003 M, Km(Pyruvate) 0.0013 ± 0.0001 M
  Pyruvate + H+ + NADH => NAD+ + L-Lactate; activated by Fructose 1,6-bisphosphate; rate law Michaelis-Menten; pH 7, 30 °C; Km(Pyruvate) 0.0029 ± 0.0003 M, concentration(NADH) 0.001 M, concentration(Fructose 1,6-bisphosphate) 0.003 M, concentration(Pyruvate) 0 to 0.02 M
  Pyruvate + NADH + H+ => NAD+ + L-Lactate; activated by Fructose 1,6-bisphosphate; rate law Michaelis-Menten; pH 6, 30 °C; concentration(Fructose 1,6-bisphosphate) 0 to 0.01 M, concentration(Pyruvate) 0.01 M, concentration(NADH) 0.001 M, Km(Fructose 1,6-bisphosphate) 2e-07 ± 3e-08 M
  NADH + Pyruvate + H+ => NAD+ + L-Lactate; activated by Fructose 1,6-bisphosphate; rate law Michaelis-Menten; pH 7, 30 °C; concentration(NADH) 0.001 M, concentration(Fructose 1,6-bisphosphate) 0 to 0.01 M, concentration(Pyruvate) 0.01 M, Km(Fructose 1,6-bisphosphate) 0.00014 ± 1.6e-05 M
  Pyruvate + NADH + H+ => NAD+ + L-Lactate; activated by Phosphate; rate law Activation; pH 6, 30 °C; concentration(NADH) 0.001 M, concentration(Pyruvate) 0.01 M, Activation constant(Phosphate) 0.002 ± 0.0005 M
Lactococcus lactis subsp. cremoris: L-lactate dehydrogenase (EC 1.1.1.27).
  Pyruvate + H+ + NADH => L-Lactate + NAD+; pH 7.5, 25 °C; concentration(NADH) 0.0001 M, Vmax 0.006633 ± 0.0001833 katal g^-1, concentration(Pyruvate) 0 to 0.02 M, concentration(Tagatose 1,6-bisphosphate) 0.0002 M, Km(Pyruvate) 0.00256 ± 0.0002 M, concentration(unknown compound) 0.00015 mg/ml
  Pyruvate + NADH + H+ => L-Lactate + NAD+; pH 7.5, 25 °C; concentration(NADH) 0.0001 M, concentration(Pyruvate) 0 to 0.02 M, Vmax 0.0063 ± 0.0002667 katal g^-1, Km(Pyruvate) 0.00307 ± 0.00026 M, concentration(Fructose 1,6-bisphosphate) 0.0002 M, concentration(unknown compound) 0.00015 mg/ml
  NADH + Pyruvate + H+ => NAD+ + L-Lactate; rate law Activation; pH 7.5, 25 °C; concentration(Pyruvate) 0.01 M, concentration(Tagatose 1,6-bisphosphate) 0 to 0.0002 M, Activation constant(Tagatose 1,6-bisphosphate) 2.5e-06 ± 3e-07 M, concentration(unknown compound) 0.00015 mg/ml, concentration(NADH) 0.0001 M, Vmax 0.005083 ± 0.0001 katal g^-1
  Pyruvate + H+ + NADH => NAD+ + L-Lactate; rate law Activation; pH 7.5, 25 °C; concentration(Pyruvate) 0.003 M, concentration(Tagatose 1,6-bisphosphate) 0 to 0.0002 M, Activation constant(Tagatose 1,6-bisphosphate) 4.7e-06 ± 5e-07 M, concentration(unknown compound) 0.00015 mg/ml, concentration(NADH) 0.0001 M, Vmax 0.00315 ± 6.667e-05 katal g^-1
  NADH + Pyruvate + H+ => L-Lactate + NAD+; rate law Activation; pH 7.5, 25 °C; concentration(Pyruvate) 0.001 M, Activation constant(Tagatose 1,6-bisphosphate) 6.4e-06 ± 8e-07 M, concentration(Tagatose 1,6-bisphosphate) 0 to 0.0002 M, Vmax 0.001583 ± 5e-05 katal g^-1, concentration(NADH) 0.0001 M, concentration(unknown compound) 0.00015 mg/ml
  NADH + H+ + Pyruvate => L-Lactate + NAD+; rate law Activation; pH 7.5, 25 °C; concentration(D-Fructose 1,6-bisphosphate) 0 to 0.0002 M, Vmax 0.00515 ± 8.334e-05 katal g^-1, Activation constant(D-Fructose 1,6-bisphosphate) 3.4e-06 ± 3e-07 M, concentration(Pyruvate) 0.01 M, concentration(unknown compound) 0.00015 mg/ml, concentration(NADH) 0.0001 M
  NADH + Pyruvate + H+ => NAD+ + L-Lactate; rate law Activation; pH 7.5, 25 °C; concentration(unknown compound) 0.00015 mg/ml, concentration(Pyruvate) 0.003 M, concentration(D-Fructose 1,6-bisphosphate) 0 to 0.0002 M, concentration(NADH) 0.0001 M, Vmax 0.003117 ± 0.0001 katal g^-1, Activation constant(D-Fructose 1,6-bisphosphate) 6.2e-06 ± 7e-07 M
  NADH + H+ + Pyruvate => NAD+ + L-Lactate; rate law Activation; pH 7.5, 25 °C; Vmax 0.0014 ± 1.667e-05 katal g^-1, concentration(unknown compound) 0.00015 mg/ml, Activation constant(D-Fructose 1,6-bisphosphate) 6.1e-06 ± 4e-07 M, concentration(Pyruvate) 0.001 M, concentration(D-Fructose 1,6-bisphosphate) 0 to 0.0002 M, concentration(NADH) 0.0001 M
Lactococcus lactis subsp. cremoris: L-lactate dehydrogenase (EC 1.1.1.27), ldh1 (P04034), ldh2 (P0C2T6). Source: Regulation of pyruvate metabolism in Lactococcus lactis depends on the imbalance between catabolism and anabolism (PMID 11369999).
  Pyruvate + NADH + H+ => NAD+ + L-Lactate; pH 7.2, 30 °C; concentration(NADH) 0.0003 M, Km(NADH) 0.0001 M, Km(Pyruvate) 0.002 M, concentration(Pyruvate) 0.02 M
  NADH + Pyruvate + H+ => NAD+ + L-Lactate; activated by Fructose 1,6-bisphosphate; pH 7.2, 30 °C; concentration(NADH) 0.0003 M, concentration(Fructose 1,6-bisphosphate) 4e-06 M, concentration(Pyruvate) 0.02 M, Activation constant(Fructose 1,6-bisphosphate) 2e-06 M
Lactococcus lactis subsp. cremoris: L-lactate dehydrogenase (EC 1.1.1.27), ldh2 (P0C2T6), ldh1 (P04034). Source: Regulation of pyruvate metabolism in Lactococcus lactis depends on the imbalance between catabolism and anabolism (PMID 11369999).
  H+ + Pyruvate + NADH => NAD+ + L-Lactate; activated by Fructose 1,6-bisphosphate; inhibited by Phosphate; pH 7.2, 30 °C; concentration(Phosphate) 0.2 M, Activation constant(Fructose 1,6-bisphosphate) 2.5e-05 M, concentration(NADH) 0.0003 M, concentration(Pyruvate) 0.02 M, concentration(Fructose 1,6-bisphosphate) 4e-06 M
  NADH + Pyruvate + H+ => NAD+ + L-Lactate; activated by Fructose 1,6-bisphosphate; inhibited by Phosphate; pH 7.2, 30 °C; concentration(Phosphate) 0.5 M, concentration(NADH) 0.0003 M, Activation constant(Fructose 1,6-bisphosphate) 0.00036 M, concentration(Fructose 1,6-bisphosphate) 4e-06 M, concentration(Pyruvate) 0.02 M
  H+ + Pyruvate + NADH => L-Lactate + NAD+; inhibited by Phosphoenolpyruvate; pH 7.2, 30 °C; concentration(NADH) 0.0003 M, concentration(Pyruvate) 0.02 M, Ki(Phosphoenolpyruvate) 0.06 M
Lactococcus lactis subsp. cremoris: L-lactate dehydrogenase (EC 1.1.1.27), ldh2 (P0C2T6), ldh1 (P04034). Source: Factors Affecting the Activity of the Lactate Dehydrogenase of Streptococcus cremoris (PMID 251296).
  H+ + Pyruvate + NADH => NAD+ + L-Lactate; pH 8; concentration(NADH) 3.3e-05 to 0.000267 M, Km(NADH) 0.0004 M, Vmax 0.02783 katal g^-1, concentration(unknown compound) 6.5e-05 mg/ml, concentration(Pyruvate) 0.00033 to 0.00333 M, Km(Pyruvate) 0.0077 M
  H+ + Pyruvate + NADH => NAD+ + L-Lactate; activated by Fructose 1,6-bisphosphate; pH 6; concentration(Fructose 1,6-bisphosphate) 0.03 M, Km(Pyruvate) 0.00115 M, concentration(unknown compound) 0.00085 mg/ml, concentration(NADH) 3.3e-05 to 0.000267 M, Vmax 0.1017 katal g^-1, Km(NADH) 4.4e-05 M, concentration(Pyruvate) 0.000333 to 0.00667 M
Lactococcus lactis subsp. cremoris: L-lactate dehydrogenase (EC 1.1.1.27), ldh (P0CI34). Source: Reappraisal of the regulation of lactococcal L-lactate dehydrogenase (PMID 15006814).
  H+ + Pyruvate + NADH => L-Lactate + NAD+; activated by Fructose 1,6-bisphosphate; pH 7.2, 30 °C; concentration(Fructose 1,6-bisphosphate) 0.01 M, concentration(unknown compound) 0.16 mg/ml, Vmax 0.000155 katal g^-1, Km(Pyruvate) 0.0011 M, concentration(Pyruvate) 0.01 M, Km(NADH) 3e-05 M, concentration(NADH) 0.0003 M
  H+ + Pyruvate + NADH => L-Lactate + NAD+; activated by Phosphate; pH 7.2, 30 °C; concentration(Phosphate) 0.05 M, concentration(NADH) 0.0003 M, Km(Pyruvate) 0.002 M, concentration(unknown compound) 0.16 mg/ml, concentration(Pyruvate) 0.01 M, Km(NADH) 0.00015 M
Lactococcus lactis subsp. lactis: L-lactate dehydrogenase (EC 1.1.1.27). Source: Reappraisal of the regulation of lactococcal L-lactate dehydrogenase (PMID 15006814).
  H+ + NADH + Pyruvate => NAD+ + L-Lactate; activated by Fructose 1,6-bisphosphate; pH 7.2, 30 °C; Vmax 0.0001917 katal g^-1, Km(NADH) 3e-05 M, concentration(Fructose 1,6-bisphosphate) 0.01 M, concentration(NADH) 0.0003 M, Km(Pyruvate) 0.0014 M, concentration(unknown compound) 0.16 mg/ml, concentration(Pyruvate) 0.01 M
  H+ + NADH + Pyruvate => NAD+ + L-Lactate; activated by Phosphate; pH 7.2, 30 °C; concentration(NADH) 0.0003 M, concentration(Phosphate) 0.05 M, concentration(Pyruvate) 0.01 M, concentration(unknown compound) 0.16 mg/ml, Km(Pyruvate) 0.018 M, Km(NADH) 0.00013 M
  Pyruvate + NADH + H+ => L-Lactate + NAD+; activated by Fructose 1,6-bisphosphate; pH 7.2, 30 °C; concentration(Fructose 1,6-bisphosphate) 0.01 M, concentration(Pyruvate) 0.01 M, concentration(unknown compound) 0.16 mg/ml, Km(NADH) 0.0001 M, Vmax 0.00017 katal g^-1, concentration(NADH) 0.0003 M, Km(Pyruvate) 0.0004 M
  Pyruvate + NADH + H+ => L-Lactate + NAD+; activated by Fructose 1,6-bisphosphate; pH 7.2, 30 °C; concentration(Fructose 1,6-bisphosphate) 0.01 M, Km(NADH) 3e-05 M, concentration(NADH) 0.0003 M, concentration(unknown compound) 0.16 mg/ml, Km(Pyruvate) 0.0028 M, concentration(Pyruvate) 0.01 M, Vmax 0.0001833 katal g^-1
  NADH + H+ + Pyruvate => NAD+ + L-Lactate; activated by Phosphate; pH 7.2, 30 °C; concentration(Pyruvate) 0.01 M, concentration(unknown compound) 0.16 mg/ml, concentration(NADH) 0.0003 M, concentration(Phosphate) 0.05 M, Km(NADH) 0.00012 M, Km(Pyruvate) 0.0066 M
  Pyruvate + H+ + NADH => NAD+ + L-Lactate; activated by Phosphate; pH 7.2, 30 °C; concentration(Phosphate) 0.05 M, Km(NADH) 0.00015 M, concentration(Pyruvate) 0.01 M, concentration(unknown compound) 0.16 mg/ml, concentration(NADH) 0.0003 M, Km(Pyruvate) 0.0044 M
  H+ + NADH + Pyruvate => L-Lactate + NAD+; activated by Fructose 1,6-bisphosphate; pH 7.2, 30 °C; Vmax 7.5e-05 katal g^-1, concentration(Pyruvate) 0.01 M, concentration(unknown compound) 0.16 mg/ml, concentration(NADH) 0.0003 M, Km(Pyruvate) 0.0024 M, Km(NADH) 5e-05 M, concentration(Fructose 1,6-bisphosphate) 0.01 M
  H+ + Pyruvate + NADH => NAD+ + L-Lactate; activated by Phosphate; pH 7.2, 30 °C; concentration(NADH) 0.0003 M, Km(Pyruvate) 0.0034 M, concentration(unknown compound) 0.16 mg/ml, concentration(Phosphate) 0.05 M, Km(NADH) 0.0002 M, concentration(Pyruvate) 0.01 M
Lactococcus lactis subsp. lactis: L-lactate dehydrogenase (EC 1.1.1.27). Source: Fructose 1,6-diphosphate-activated L-lactate dehydrogenase from Streptococcus lactis: kinetic properties and factors affecting activation (PMID 17595).
  H+ + NADH + Pyruvate => L-Lactate + NAD+; activated by Fructose 1,6-bisphosphate; rate law Michaelis-Menten; pH 6.9, 25 °C; concentration(Pyruvate) 0.0005 to 0.007 M, Km(Pyruvate) 0.0015 M, concentration(NADH) 3.33e-05 to 0.0001667 M, concentration(unknown compound) 0.0001 to 0.001 mg/ml, concentration(Fructose 1,6-bisphosphate) 0.0005 M
  H+ + Pyruvate + NADH => NAD+ + L-Lactate; activated by Fructose 1,6-bisphosphate; rate law Michaelis-Menten; pH 6.9, 25 °C; concentration(Pyruvate) 0 to 0.01 M, concentration(unknown compound) 0.0001 to 0.001 mg/ml, Km(Pyruvate) 0.0057 M, concentration(NADH) 0 to 0.0005 M, concentration(Fructose 1,6-bisphosphate) 0.0067 M
  L-Lactate + NAD+ => Pyruvate + H+ + NADH; activated by Fructose 1,6-bisphosphate; rate law Michaelis-Menten; pH 7.9, 25 °C; concentration(Fructose 1,6-bisphosphate) 0.001 M, Km(NAD+) 0.0024 M
  L-Lactate + NAD+ => Pyruvate + H+ + NADH; activated by Fructose 1,6-bisphosphate; rate law Michaelis-Menten; pH 7.9, 25 °C; concentration(Fructose 1,6-bisphosphate) 0.001 M, Km(L-Lactate) 0.1 M
  NAD+ + L-Lactate => Pyruvate + NADH + H+; rate law Michaelis-Menten; pH 7.9, 25 °C; Km(L-Lactate) 0.5 M
  L-Lactate + NAD+ => H+ + NADH + Pyruvate; rate law Michaelis-Menten; pH 7.9, 25 °C; Km(NAD+) 0.008 M
  H+ + Pyruvate + NADH => NAD+ + L-Lactate; activated by Fructose 1,6-bisphosphate; rate law Michaelis-Menten; pH 6.9, 25 °C; concentration(unknown compound) 0.0001 to 0.001 mg/ml, concentration(Fructose 1,6-bisphosphate) 0.0005 M, concentration(Pyruvate) 0.0005 to 0.008 M, Km(NADH) 8e-05 M, concentration(NADH) 3e-05 to 0.0002 M
  H+ + Pyruvate + NADH => NAD+ + L-Lactate; activated by Fructose 1,6-bisphosphate; rate law Michaelis-Menten; pH 6.9, 25 °C; Vmax 0.037 katal g^-1, concentration(Pyruvate) 0.01 M, Km(NADH) 5e-05 M, concentration(Fructose 1,6-bisphosphate) 0.01 M
  NADH + H+ + Pyruvate => L-Lactate + NAD+; activated by Fructose 1,6-bisphosphate; rate law Michaelis-Menten; pH 6.9, 25 °C; concentration(Fructose 1,6-bisphosphate) 0.001 M, concentration(Pyruvate) 0.01 M, Vmax 0.03367 katal g^-1, Km(NADH) 7e-05 M
  NADH + H+ + Pyruvate => NAD+ + L-Lactate; activated by Fructose 1,6-bisphosphate; rate law Michaelis-Menten; pH 6.9, 25 °C; concentration(Pyruvate) 0.01 M, concentration(Fructose 1,6-bisphosphate) 0.0005 M, Vmax 0.02867 katal g^-1, Km(NADH) 7e-05 M
  NADH + H+ + Pyruvate => NAD+ + L-Lactate; activated by Fructose 1,6-bisphosphate; rate law Michaelis-Menten; pH 6.9, 25 °C; concentration(Fructose 1,6-bisphosphate) 0.0001 M, Vmax 0.005783 katal g^-1, concentration(Pyruvate) 0.01 M, Km(NADH) 0.0001 M
  Pyruvate + NADH + H+ => L-Lactate + NAD+; activated by Fructose 1,6-bisphosphate; rate law Michaelis-Menten; pH 6.9, 25 °C; Km(NADH) 0.00014 M, Vmax 0.003367 katal g^-1, concentration(Fructose 1,6-bisphosphate) 5e-05 M, concentration(Pyruvate) 0.01 M
  H+ + Pyruvate + NADH => NAD+ + L-Lactate; activated by Fructose 1,6-bisphosphate; rate law Michaelis-Menten; pH 6.9, 25 °C; Km(Pyruvate) 0.0014 M, Vmax 0.02633 katal g^-1, concentration(Fructose 1,6-bisphosphate) 0.001 M, concentration(NADH) 0.000167 M
  NADH + H+ + Pyruvate => L-Lactate + NAD+; activated by Fructose 1,6-bisphosphate; rate law Michaelis-Menten; pH 6.9, 25 °C; concentration(NADH) 0.000167 M, concentration(Fructose 1,6-bisphosphate) 0.0001 M, Vmax 0.003583 katal g^-1, Km(Pyruvate) 0.0027 M
  H+ + NADH + Pyruvate => L-Lactate + NAD+; activated by Fructose 1,6-bisphosphate; rate law Michaelis-Menten; pH 6.9, 25 °C; concentration(NADH) 0.000167 M, Km(Pyruvate) 0.0049 M, concentration(Fructose 1,6-bisphosphate) 5e-05 M, Vmax 0.001583 katal g^-1
  NADH + H+ + Pyruvate => L-Lactate + NAD+; activated by Fructose 1,6-bisphosphate; rate law Hill Cooperativity; pH 6.9, 25 °C; Vmax 0.01583 katal g^-1, S_half(Fructose 1,6-bisphosphate) 0.00022 M, Hill coefficient(Fructose 1,6-bisphosphate) 1.8, concentration(Pyruvate) 0.01 M, concentration(NADH) 5e-05 M
  Pyruvate + H+ + NADH => NAD+ + L-Lactate; activated by Fructose 1,6-bisphosphate; rate law Hill Cooperativity; pH 6.9, 25 °C; concentration(Pyruvate) 0.01 M, Vmax 0.02125 katal g^-1, Hill coefficient(Fructose 1,6-bisphosphate) 1.7, S_half(Fructose 1,6-bisphosphate) 0.00017 M, concentration(NADH) 0.0001 M
  Pyruvate + H+ + NADH => L-Lactate + NAD+; activated by Fructose 1,6-bisphosphate; rate law Hill Cooperativity; pH 6.9, 25 °C; Vmax 0.02417 katal g^-1, S_half(Fructose 1,6-bisphosphate) 0.00016 M, Hill coefficient(Fructose 1,6-bisphosphate) 1.7, concentration(NADH) 0.000167 M, concentration(Pyruvate) 0.01 M
  NADH + H+ + Pyruvate => L-Lactate + NAD+; activated by Fructose 1,6-bisphosphate; rate law Hill Cooperativity; pH 6.9, 25 °C; concentration(NADH) 0.000167 M, concentration(Pyruvate) 0.0005 M, Vmax 0.006 katal g^-1, Hill coefficient(Fructose 1,6-bisphosphate) 2.1, S_half(Fructose 1,6-bisphosphate) 0.0002 M
  H+ + Pyruvate + NADH => NAD+ + L-Lactate; activated by Fructose 1,6-bisphosphate; rate law Hill Cooperativity; pH 6.9, 25 °C; concentration(NADH) 0.000167 M, Hill coefficient(Fructose 1,6-bisphosphate) 1.85, concentration(Pyruvate) 0.002 M, S_half(Fructose 1,6-bisphosphate) 0.00019 M, Vmax 0.01525 katal g^-1
  Pyruvate + NADH + H+ => NAD+ + L-Lactate; activated by Fructose 1,6-bisphosphate; rate law Hill Cooperativity; pH 6.9, 25 °C; concentration(NADH) 0 to 0.0005 M, Hill coefficient(NADH) 1.7, concentration(Pyruvate) 0.01 M, concentration(Fructose 1,6-bisphosphate) 0.0067 M, concentration(unknown compound) 0.0001 to 0.001 mg/ml, S_half(NADH) 0.00014 M
  H+ + NADH + Pyruvate => NAD+ + L-Lactate; activated by Fructose 1,6-bisphosphate; rate law Michaelis-Menten; pH 6.9, 25 °C; Km(Pyruvate) 0.0016 M, concentration(Fructose 1,6-bisphosphate) 0.0005 M, concentration(NADH) 0.000167 M, Vmax 0.0185 katal g^-1
  H+ + NADH + Pyruvate => L-Lactate + NAD+; activated by Fructose 1,6-bisphosphate; rate law Hill Cooperativity; pH 6.9, 25 °C; S_half(Fructose 1,6-bisphosphate) 2.2e-06 M, concentration(Pyruvate) 0.01 M, Hill coefficient(Fructose 1,6-bisphosphate) 1.7, concentration(unknown compound) 0.0001 to 0.001 mg/ml, concentration(NADH) 0.000167 M
  H+ + Pyruvate + NADH => L-Lactate + NAD+; activated by Fructose 1,6-bisphosphate; rate law Hill Cooperativity; pH 6.9, 25 °C; S_half(Fructose 1,6-bisphosphate) 0.0044 M, Hill coefficient(Fructose 1,6-bisphosphate) 2.1, concentration(Pyruvate) 0.01 M, concentration(unknown compound) 0.0001 to 0.001 mg/ml, concentration(NADH) 0.000167 M